Phosphatidylserine biosynthesis in Danio rerio (Zebrafish) (Brachydanio rerio)

Class: Phospholipid metabolism

Member: Phosphatidylserine synthase 1, gene ptdss1, UniProt Q803C9, EC 2.7.8.29
  a 1,2-diacyl-sn-glycero-3-phosphoethanolamine + L-serine => a 1,2-diacyl-sn-glycero-3-phospho-L-serine + ethanolamine [RHEA:27606]
  a 1,2-diacyl-sn-glycero-3-phosphocholine + L-serine => a 1,2-diacyl-sn-glycero-3-phospho-L-serine + choline [RHEA:45088]
  Location: Endoplasmic reticulum membrane; Multi-pass membrane protein
  Function: Catalyzes a base-exchange reaction in which the polar head group of phosphatidylethanolamine (PE) or phosphatidylcholine (PC) is replaced by L-serine (By similarity). Catalyzes mainly the conversion of phosphatidylcholine but also converts, in vitro and to a lesser extent, phosphatidylethanolamine (By similarity).
Member: Phosphatidylserine synthase 2, gene ptdss2, UniProt E7EY42, EC 2.7.8.29
  a 1,2-diacyl-sn-glycero-3-phosphoethanolamine + L-serine => a 1,2-diacyl-sn-glycero-3-phospho-L-serine + ethanolamine [RHEA:27606]
  1-hexadecanoyl-2-(9Z-octadecenoyl)-sn-glycero-3-phosphoethanolamine + L-serine => 1-hexadecanoyl-2-(9Z-octadecenoyl)-sn-glycero-3-phospho-L-serine + ethanolamine [RHEA:41484]
  1-hexadecanoyl-2-(4Z,7Z,10Z,13Z,16Z,19Z-docosahexaenoyl)-sn-glycero-3-phosphoethanolamine + L-serine => 1-hexadecanoyl-2-(4Z,7Z,10Z,13Z,16Z,19Z-docosahexaenoyl)-sn-glycero-3-phosphoserine + ethanolamine [RHEA:41488]
  1-octadecanoyl-2-(5Z,8Z,11Z,14Z)-eicosatetraenoyl-sn-glycero-3-phosphoethanolamine + L-serine => 1-octadecanoyl-2-(5Z,8Z,11Z,14Z)-eicosatetraenoyl-sn-glycero-3-phosphoserine + ethanolamine [RHEA:41500]
  1-octadecanoyl-2-(4Z,7Z,10Z,13Z,16Z,19Z-docosahexaenoyl)-sn-glycero-3-phosphoethanolamine + L-serine => 1-octadecanoyl-2-(4Z,7Z,10Z,13Z,16Z,19Z-docosahexaenoyl)-sn-glycero-3-phosphoserine + ethanolamine [RHEA:41492]
  1-(1Z-octadecenyl)-2-(4Z,7Z,10Z,13Z,16Z,19Z-docosahexaenoyl)-sn-glycero-3-phosphoethanolamine + L-serine => 1-(1Z-octadecenyl)-2-(4Z,7Z,10Z,13Z,16Z,19Z-docosahexaenoyl)-sn-glycero-3-phospho-L-serine + ethanolamine [RHEA:41496]
  1-octadecanoyl-2-(9Z-octadecenoyl)-sn-glycero-3-phosphoethanolamine + L-serine => 1-octadecanoyl-2-(9Z-octadecenoyl)-sn-glycero-3-phospho-L-serine + ethanolamine [RHEA:40795]
  1-(1Z-octadecenyl)-2-(9Z-octadecenoyl)-sn-glycero-3-phosphoethanolamine + L-serine => 1-(1Z-octadecenyl)-2-(9Z-octadecenoyl)-sn-glycero-3-phospho-L-serine + ethanolamine [RHEA:41600]
  1-(1Z-octadecenyl)-2-(5Z,8Z,11Z,14Z- eicosatetraenoyl)-sn-glycero-3-phosphoethanolamine + L-serine => 1-(1Z-octadecenyl)-2-(5Z,8Z,11Z,14Z-eicosatetraenoyl)-sn-glycero-3-phospho-L-serine + ethanolamine [RHEA:41604]
  a 1-O-(1Z-alkenyl)-2-acyl-sn-glycero-3-phosphoethanolamine + L-serine => 1-O-(1Z-alkenyl)-2-acyl-sn-glycero-3-phospho-L-serine + ethanolamine [RHEA:41632]
  Location: Endoplasmic reticulum membrane; Multi-pass membrane protein
  Function: Catalyzes a base-exchange reaction in which the polar head group of phosphatidylethanolamine (PE) is replaced by L-serine to form phosphatidylserine (By similarity). Lacks phosphatidylcholine-dependent base-exchange activity (By similarity). Can utilize both phosphatidylethanolamine (PE) plasmalogen and diacyl PE as substrate and the latter is six times better utilized, indicating the importance of an ester linkage at the sn-1 position (By similarity). Although it shows no sn-1 fatty acyl preference, exhibits significant preference towards docosahexaenoic acid (22:6n-3) compared with 18:1 or 20:4 at the sn-2 position (By similarity).
